MNXR184405: reaction in the MetaNetX namespace

Reaction: formaldehyde (MNXM1364673) + bacillithiol (MNXM43231) = S-(hydroxymethyl)bacillithiol (MNXM818515)
Mass and charge balanced.
Compounds:
- formaldehyde (MNXM1364673; chebi:16842), CH2O, charge 0, SMILES [H]C([H])=O
- bacillithiol (MNXM43231; chebi:64876), C13H21N2O10S, charge -1, SMILES [NH3+][C@@H](CS)C(=O)N[C@H]1[C@@H](O[C@@H](CC(=O)[O-])C(=O)[O-])O[C@H](CO)[C@@H](O)[C@@H]1O
- S-(hydroxymethyl)bacillithiol (MNXM818515; metacycM:CPD-20111), C14H23N2O11S, charge -1, SMILES [NH3+][C@@H](CSCO)C(=O)N[C@H]1[C@@H](O[C@@H](CC(=O)[O-])C(=O)[O-])O[C@H](CO)[C@@H](O)[C@@H]1O

The same reaction in each source database:
- MetaCyc RXN-18813: formaldehyde + bacillithiol => S-(hydroxymethyl)bacillithiol
- ModelSEED rxn42075: Formaldehyde + BSH = S-(hydroxymethyl)bacillithiol
